MNXR190886: 3,4-Dihydroxy-2-butanone-4-phosphate synthase

Reaction: 2-hydroxy-3-oxobutyl phosphate (MNXM1102294) + formate (MNXM39) = D-ribulose 5-phosphate (MNXM145) + H(+) (MNXM1)
Mass and charge balanced.
Compounds:
- 2-hydroxy-3-oxobutyl phosphate (MNXM1102294; chebi:50606), C4H9O6P, charge 0, SMILES CC(=O)C(O)COP(=O)(O)O
- formate (MNXM39; chebi:15740), CHO2, charge -1, SMILES [H]C(=O)[O-]
- D-ribulose 5-phosphate (MNXM145; chebi:58121), C5H9O8P, charge -2, SMILES O=C(CO)[C@H](O)[C@H](O)COP(=O)([O-])[O-]
- H(+) (MNXM1; mnx:PROTON), H, charge 1, SMILES [H+]
EC numbers: 4.1.99.12 (3,4-dihydroxy-2-butanone-4-phosphate synthase)

The same reaction in each source database:
- BiGG DB4PS (3,4-Dihydroxy-2-butanone-4-phosphate synthase): 3,4-dihydroxy-2-butanone 4-phosphate + Formate + H+ = D-Ribulose 5-phosphate
- BiGG DB4PS_h (3,4-Dihydroxy-2-butanone-4-phosphate synthase): 3,4-dihydroxy-2-butanone 4-phosphate + Formate + H+ = D-Ribulose 5-phosphate
- KEGG R07281 (D-ribulose 5-phosphate formate-lyase (L-3,4-dihydroxybutan-2-one 4-phosphate-forming)): D-Ribulose 5-phosphate <=> L-3,4-Dihydroxybutan-2-one 4-phosphate + Formate
- SABIO-RK 9052: D-Ribulose 5-phosphate = Formate + 3,4-Dihydroxy-2-butanone 4-phosphate
- VMH DB4PS: D-ribulose 5-phosphate(2-) => h + Formate + 3,4-dihydroxy-2-butanone 4-phosphate
